Subunit: KRT1
Organism: Homo sapiens

Complexes listed under this subunit:
1. Keratin-1 - Keratin-10 dimer complex: KRT1, KRT10 [ComplexPortal, PDB; PMID 14755292, 27595935, 26181054; PDB:4zry, PDB:6uui, PDB:6e2j]